Alkylating Agents
Rattus norvegicus, Comparative Toxicogenomics Database, MeSH D000477

Interactions in context:
- GSTA3 protein results in decreased susceptibility to Alkylating Agents (PMID 8044793, 8860835, 9414483)
